MNXR140711: reaction in the MetaNetX namespace

Reaction: 2-amino-5-chlorophenyl carbonate + H(+) = chlorzoxazone + H2O
Mass and charge balanced.
Compounds:
- 2-amino-5-chlorophenyl carbonate (MNXM164104; metacycM:CPD-19391), C7H5ClNO3, charge -1, SMILES NC1=C(OC(=O)[O-])C=C(Cl)C=C1
- H(+) (MNXM1; mnx:PROTON), H, charge 1, SMILES [H+]
- chlorzoxazone (MNXM46530; chebi:3655), C7H4ClNO2, charge 0, SMILES OC1=NC2=CC(Cl)=CC=C2O1
- H2O (WATER; mnx:WATER), H2O, charge 0, SMILES [H]O[H]
EC numbers: 3.5.2.M1

The same reaction in each source database:
- MetaCyc RXN-18090: chlorzoxazone + H2O => 2-amino-5-chlorophenyl carbonate + H+
- ModelSEED rxn46097: H2O + Chlorzoxazone = H+ + 2-amino-5-chlorophenyl carbonate
